HIRA (Homo sapiens): relations recorded in Comparative Toxicogenomics Database
Pathway Commons computed the links between genes from records about chemicals. Many just mean that two genes share a chemical or a treatment in the cited papers.

HIRA has its expression controlled by INS [PMID 28628672]; NOG [PMID 27188386].
HIRA is affected by 17beta-estradiol [PMID 15223131, 23019147, 31614463]; 2,3,7,8-tetrachlorodibenzodioxine [PMID 17101203]; 3,3',5-triiodo-L-thyronine [PMID 23397585]; 3-isobutyl-1-methyl-7H-xanthine [PMID 28628672]; 4,4'-sulfonyldiphenol [PMID 28628672]; FR900359 [PMID 37730182]; all-trans-retinoic acid [PMID 15498508]; amiodarone [PMID 19774075]; benzo[a]pyrene [PMID 20498004]; benzo[a]pyrene diol epoxide I [PMID 19150397]; biotin [PMID 15219929]; bisphenol A [PMID 28628672, 31601247]; butanal [PMID 26079696]; cadmium atom [PMID 21297354]; caffeine [PMID 35688186]; copper(II) sulfate [PMID 19549813]; cyclosporin A [PMID 25562108]; dexamethasone [PMID 28628672]; dorsomorphin [PMID 27188386]; entinostat [PMID 27188386]; fulvestrant [PMID 31601247]; glycidyl methacrylate [PMID 36641056]; indometacin [PMID 28628672]; methyl methanesulfonate [PMID 23649840]; pentanal [PMID 26079696].
HIRA is affected by quinolin-8-ol [PMID 21632981]; sodium arsenite [PMID 28595984, 34032870]; tamibarotene [PMID 15498508]; trichostatin A [PMID 26272509, 27188386]; valproic acid [PMID 29154799].